# energy-coupling factor transport system substrate-specific component
KEGG ortholog K16928
Symbol: mtaT

Functional classification
  KEGG Orthology (KO) > Brite Hierarchies > Protein families: signaling and cellular processes > Transporters
  Transporters > ABC transporters, prokaryotic type > Metallic cation, iron-siderophore and vitamin B12 transporters > Energy-coupling factor transporter

Cross-references
  TC: 3.A.1.33

References
  Rodionov DA et al. A novel class of modular transporters for vitamins in prokaryotes. J Bacteriol 191:42-51 (2009) PMID:18931129
